DAPK1
Type: protein
Organism: Homo sapiens
Identifier: P53355
Protein name: Death-associated protein kinase 1

Curated causal relations that act on it:
1. PTPRF (Receptor-type tyrosine-protein phosphatase F) up-regulates the activity of DAPK1 by dephosphorylation at Tyr491 (CAAWHGYySVAKALC), Tyr490 (HCAAWHGyYSVAKAL).
  Evidence (PMID 17803936; Homo sapiens, HEK-293T cell): Here, we show that the leukocyte common antigen-related (LAR) tyrosine phosphatase dephosphorylates DAPK at pY491/492 to stimulate the catalytic, proapoptotic, and antiadhesion/antimigration activities of DAPK. Conversely, Src phosphorylates DAPK at Y491/492, which induces DAPK intra-/intermolecular interaction and inactivation.
2. PTPRF (Receptor-type tyrosine-protein phosphatase F) up-regulates DAPK1 by dephosphorylation at Tyr491 (CAAWHGYySVAKALC), Tyr490 (HCAAWHGyYSVAKAL).
  Evidence (PMID 17803936; Homo sapiens): Lar tyrosine phosphatase dephosphorylates dapk at py491/492 to stimulate the catalytic, proapoptotic, and antiadhesion/antimigration activities of dapk
  Evidence (PMID 17803936; Homo sapiens): Here, we show that the leukocyte common antigen-related (lar) tyrosine phosphatase dephosphorylates dapk at py491/492 to stimulate the catalytic, proapoptotic, and antiadhesion/antimigration activities of dapk.
3. MAPK1 (Mitogen-activated protein kinase 1) up-regulates DAPK1 by phosphorylation at Ser734 (NSSRFPPsPLASKPT).
  Evidence (PMID 15616583; Homo sapiens): Dapk interacts with erk through a docking sequence within its death domain and is a substrate of erk. Phosphorylation of dapk at ser 735 by erk increases the catalytic activity of dapk both in vitro and in vivo
4. KLHL20 (Kelch-like protein 20) destabilizes DAPK1 by binding.
  Evidence (PMID 20389280; Homo sapiens, HEK-293 cell): Here, we identify the BTB-Kelch protein KLHL20 as a negative regulator of DAPK. KLHL20 binds DAPK and Cullin 3 (Cul3) via its Kelch-repeat domain and BTB domain, respectively. The KLHL20-Cul3-ROC1 E3 ligase complex promotes DAPK polyubiquitination, thereby inducing the proteasomal degradation of DAPK.
5. DAPK1 (Death-associated protein kinase 1) down-regulates the activity of DAPK1 by phosphorylation at Ser308 (ARKKWKQsVRLISLC).
  Evidence (PMID 11579085; Homo sapiens, HEK-293 cell): The pro-apoptotic function of death-associated protein kinase is controlled by a unique inhibitory autophosphorylation-based mechanism.These results are consistent with a molecular model in which phosphorylation on ser(308) stabilizes a locked conformation of the cam-regulatory domain within the catalytic cleft and simultaneously also interferes with cam binding.
6. SRC (Proto-oncogene tyrosine-protein kinase Src) down-regulates the activity of DAPK1 by phosphorylation at Tyr491 (CAAWHGYySVAKALC), Tyr490 (HCAAWHGyYSVAKAL).
  Evidence (PMID 17803936; Homo sapiens, HEK-293T cell): Here, we show that the leukocyte common antigen-related (LAR) tyrosine phosphatase dephosphorylates DAPK at pY491/492 to stimulate the catalytic, proapoptotic, and antiadhesion/antimigration activities of DAPK. Conversely, Src phosphorylates DAPK at Y491/492, which induces DAPK intra-/intermolecular interaction and inactivation.
7. MIB1 (E3 ubiquitin-protein ligase MIB1) destabilizes DAPK1 by polyubiquitination.
  Evidence (PMID 12351649; Homo sapiens, HeLa cell): Transient expression of DIP-1 in HeLa cells antagonizes the anti-apoptotic function of DAPK to promote a caspase-dependent apoptosis. These studies also demonstrate that DAPK is an in vitro and in vivo target for ubiquitination by DIP-1, thereby providing a mechanism by which DAPK activities can be regulated through proteasomal degradation.